Regulated entity: LIN28B
Type: protein
Organism: Homo sapiens
Identifier: Q6ZN17
Protein name: Protein lin-28 homolog B

Curated causal relations that act on it:
LAMTOR5 (Ragulator complex protein LAMTOR5) increases the expression of LIN28B by transcriptional regulation (indirect).
  Evidence (PMID 23494474; Homo sapiens): We found that HBXIP was able to upregulate Lin28B in breast cancer MCF-7 cells.

TBP (TATA-box-binding protein) increases the expression of LIN28B by transcriptional regulation (indirect).
  Evidence (PMID 23494474; Homo sapiens, MCF-7 cell): We conclude that the oncoprotein HBXIP as a co-activator of TF II D transactivates Lin28B promoter via directly binding to TBP to upregulate the expression of Lin28B in promotion of proliferation of breast cancer cells, in which Lin28B maintains the high level of HBXIP through suppressing miR-520b in a feedback manner.

TRIM71 (E3 ubiquitin-protein ligase TRIM71) destabilizes LIN28B by polyubiquitination.
  Evidence (PMID 24602972; Homo sapiens, HuH-7 cell): In cells, TRIM71 negatively regulates Lin28B protein stability by catalyzing polyubiquitination.